LOS core biosynthesis in Escherichia coli (strain K12)

Class: Bacterial outer membrane biogenesis

Member: Lipopolysaccharide core biosynthesis protein WaaS, gene waaS (b3629), UniProt P27126
  Function: Probably involved in the biosynthesis of the core oligosaccharide region of lipopolysaccharide (LPS) (PubMed:1385388). May be necessary for the attachment of a rhamnose to the LPS core by a linkage to the KdoII residue (Probable). May also play a role in a lipooligosaccharide (LOS) biosynthesis pathway (PubMed:1385388, PubMed:8444813).
  Evidence for the pathway: curator inference (PMID:1385388)
Member: Probable 3-deoxy-manno-octulosonic acid transferase, gene waaZ (b3624), UniProt P27241, EC 2.4.99.15
  an alpha-Kdo-(2->4)-alpha-Kdo-(2->6)-lipid IVA + CMP-3-deoxy-beta-D-manno-octulosonate = an alpha-Kdo-(2->4)-alpha-Kdo-(2->4)-alpha-Kdo-(2->6)-lipid IVA + CMP + H(+) [RHEA:73831] PMID:12591884
  alpha-Kdo-(2->4)-alpha-Kdo-(2->6)-lipid IVA (E. coli) + CMP-3-deoxy-beta-D-manno-octulosonate = alpha-Kdo-(2->4)-alpha-Kdo-(2->4)-alpha-Kdo-(2->6)-lipid IVA + CMP + H(+) [RHEA:46484] PMID:12591884
  Location: Cytoplasm
  Function: Involved in the biosynthesis of the core oligosaccharide region of lipopolysaccharide (LPS) (PubMed:12591884). Required for the addition of 3-deoxy-D-manno-oct-2-ulosonic acid III (KdoIII) to the KdoII residue of the inner lipopolysaccharide core (PubMed:12591884). May also play a role in a lipooligosaccharide (LOS) biosynthesis pathway (PubMed:1385388).
  Evidence for the pathway: curator inference (PMID:1385388)
